Category: Glucose metabolism
Organism: Homo sapiens
Source: UniProt keyword, keyword

Members (14):
1. AKT1, AKT2, DCXR, DLAT, G6PD, H6PD, IGF2, INS, PDHA1, PDHA2, PDHB, PGM1, PGM2, PGM2L1